DIAPH3
Organism: Homo sapiens
Identifier: Q9NSV4
Protein name: Protein diaphanous homolog 3

Regulation collected from pathway and interaction resources:
1. CDC42 (Cell division control protein 42 homolog) activates DIAPH3 [KEGG, SPIKE, Wang; PMID 15190208]
2. Signalling regulators without a cited paper, each acts on DIAPH3: CDK2 [PhosphoSite, iPTMnet]
3. Signalling regulators without a cited paper, each inhibits DIAPH3: WASF2 [Wang]
4. AR (Androgen receptor) regulates transcription of DIAPH3 [HTRIdb; PMID 20610535]
5. FOXP3 (Forkhead box protein P3) regulates transcription of DIAPH3 [HTRIdb; PMID 20554955]
6. Phosphorylation at Thr19 by CDK2 [PhosphoSite]
7. Binding partners, no direction known: SMAD9 [HPRD, SPIKE; PMID 15231748]

Intercellular roles and location: intracellular